Organism: Homo sapiens

Regulation collected from pathway and interaction resources:
Binding partners, no direction known: AP5B1 [DIP, HINT; PMID 22022230, 33961781]

Intercellular roles and location: intracellular

Target: AP5M1
Identifier: Q9H0R1
Protein name: AP-5 complex subunit mu-1